deoxyribonuclease (pyrimidine dimer)
KEGG ortholog K01161
EC: 3.1.25.1
